Relations of Homo sapiens ITGB3BP in PhosphoSitePlus, through Pathway Commons

ITGB3BP has its phosphorylation controlled by CDK2 [PMID 11810239, 23749302]; PAK1 [PMID 18521086, 25409762].